Organism: Homo sapiens
Modification: cleavage

Substrates and sites (the sources may list a subunit or partner of the modifying enzyme):
1. KISS1: Gly118 [HPRD; PMID 12879005]

Enzyme: MMP16
Protein name: Matrix metalloproteinase-16